Variant: OAS2 mutation
KEGG variant 4939v1, Homo sapiens
Type: Loss of function
Gene: OAS2  2'-5'-oligoadenylate synthase 2 isoform 1

## Variations
mutations; OmimVar: 603350

## Networks
NLR signaling (nt06521)

## Diseases
Autoinflammation and autoimmunity, systemic, with immune dysregulation (H03012)

## References
Merold V et al. Structural basis for OAS2 regulation and its antiviral function. Mol Cell 85:2176-2193.e13 (2025) doi:10.1016/j.molcel.2025.05.001
